Organism: Homo sapiens
Modification: phosphorylation

Substrates and sites (the sources may list a subunit or partner of the modifying enzyme):
1. ARHGDIA: Ser174 [PhosphoSite]
2. CDC25C: Ser216 [HPRD, KEA, PhosphoSite, Sparser, phosphoELM; PMID 10557092, 11333986, 11551930, 20068231, 9278512, 9543386, 10681541, 10744722, 12941695, 15150265, 15629715, 15791647, 9278511, 9836640, 26626945]
3. CDK16: Ser12 [PhosphoSite]
4. PRKAA1: Thr183 [PhosphoSite, SIGNOR; PMID 21918180]; Thr198 [HPRD, PhosphoSite, phosphoELM]
5. TSC2: Ser1387 [PhosphoSite, REACH, Sparser; PMID 28591720]
6. WEE1: Ser642 [HPRD, KEA, PhosphoSite, phosphoELM; PMID 15150265, 15964826]

Enzyme: BRSK2
Protein name: Serine/threonine-protein kinase BRSK2